Curated chemical-gene interactions, Comparative Toxicogenomics Database (part 9 of 41)
Organism: Mus musculus

- [Diethylhexyl Phthalate co-treated with Streptozocin co-treated with the compound] results in increased expression of CDCA2 mRNA (PMID 33484791)
- Diethylhexyl Phthalate inhibits the reaction [[Streptozocin co-treated with the compound] results in decreased expression of CDCA2 mRNA] (PMID 33484791)
- [Streptozocin co-treated with the compound] results in decreased expression of CDCA2 mRNA (PMID 33484791)
- [Streptozocin co-treated with the compound co-treated with Diethylhexyl Phthalate] results in increased expression of CDCP3 mRNA (PMID 33484791)
- NLRP3 gene mutant form inhibits the reaction [the compound results in decreased expression of CDH5 protein] (PMID 26293846)
- [Streptozocin co-treated with the compound co-treated with Diethylhexyl Phthalate] results in increased expression of CDK15 mRNA (PMID 33484791)
- Rimonabant inhibits the reaction [the compound results in increased expression of CDKL2 mRNA] (PMID 19030233)
- [the compound co-treated with Choline deficiency] results in increased expression of CDKN1A mRNA (PMID 29246445)
- [the compound co-treated with Streptozocin] results in increased expression of CDKN1A protein (PMID 38483099)
- imeglimin inhibits the reaction [[NG-Nitroarginine Methyl Ester co-treated with the compound] results in increased expression of CDKN1A mRNA] (PMID 34375928)
- [NG-Nitroarginine Methyl Ester co-treated with the compound] results in increased expression of CDKN1A mRNA (PMID 34375928)
- PANX1 gene mutant form inhibits the reaction [[the compound co-treated with Choline deficiency] results in increased expression of CDKN1A mRNA] (PMID 29246445)
- [Resveratrol co-treated with the compound] results in increased expression of CDKN1A protein (PMID 26223300)
- [Streptozocin co-treated with the compound] results in increased expression of CDKN1A mRNA (PMID 29127188)
- [the compound co-treated with Dietary Sucrose] results in decreased expression of CDKN1B protein (PMID 39910959)
- [the compound co-treated with Streptozocin] results in increased expression of CDKN2A protein (PMID 38483099)
- 1-Deoxynojirimycin inhibits the reaction [the compound results in increased expression of CEBPA mRNA] (PMID 25445511)
- [4-(4-fluorophenyl)sulfonyl-5-methylthio-2-phenyloxazole analog co-treated with the compound] results in increased expression of CEBPA mRNA (PMID 29650965)
- Acrylamide promotes the reaction [the compound results in increased expression of CEBPA mRNA] (PMID 30409764)
- Acrylamide promotes the reaction [the compound results in increased expression of CEBPA protein] (PMID 30409764)
- Curcumin inhibits the reaction [the compound results in increased expression of CEBPA mRNA] (PMID 19297423)
- lactucin affects the reaction [the compound affects the expression of CEBPA mRNA] (PMID 32023857)
- lactucin affects the reaction [the compound affects the expression of CEBPA protein] (PMID 32023857)
- Plant Extracts inhibits the reaction [the compound results in increased expression of CEBPA mRNA] (PMID 22967722)
- Quercetin inhibits the reaction [the compound results in increased expression of CEBPA protein] (PMID 22447684)
- [Rifampin affects the susceptibility to the compound] which results in decreased expression of CEBPA mRNA (PMID 33412187)
- [4-(4-fluorophenyl)sulfonyl-5-methylthio-2-phenyloxazole analog co-treated with the compound] results in increased expression of CEBPB mRNA (PMID 29650965)
- Acrylamide promotes the reaction [the compound results in increased phosphorylation of CEBPB protein] (PMID 30409764)
- lactucin affects the reaction [the compound affects the expression of CEBPB protein] (PMID 32023857)
- [Rifampin affects the susceptibility to the compound] which results in decreased expression of CEBPB mRNA (PMID 33412187)
- [Rifampin affects the susceptibility to the compound] which results in decreased expression of CEBPD mRNA (PMID 33412187)
- Rimonabant inhibits the reaction [the compound results in decreased expression of CEBPD mRNA] (PMID 19030233)
- [the compound co-treated with bisphenol A] results in increased expression of CEL mRNA (PMID 36632902)
- [the compound co-treated with Dietary Sucrose] results in increased expression of CELA1 mRNA (PMID 28433925)
- Diethylhexyl Phthalate inhibits the reaction [[Streptozocin co-treated with the compound] results in decreased expression of CELF4 mRNA] (PMID 33484791)
- [Streptozocin co-treated with the compound] results in decreased expression of CELF4 mRNA (PMID 33484791)
- 3,4,3',4'-tetrachlorobiphenyl inhibits the reaction [the compound results in increased expression of CENPA mRNA] (PMID 19467301)
- 3,4,3',4'-tetrachlorobiphenyl inhibits the reaction [the compound results in increased expression of CEP63 mRNA] (PMID 19467301)
- [caffeic acid phenethyl ester co-treated with the compound] results in decreased expression of CERS2 mRNA (PMID 28223344)
- GW 4064 inhibits the reaction [[caffeic acid phenethyl ester co-treated with the compound] results in decreased expression of CERS2 mRNA] (PMID 28223344)
- NR1H4 protein affects the reaction [[caffeic acid phenethyl ester co-treated with the compound] results in decreased expression of CERS2 mRNA] (PMID 28223344)
- [caffeic acid phenethyl ester co-treated with the compound] results in decreased expression of CERS4 mRNA (PMID 28223344)
- GW 4064 inhibits the reaction [[caffeic acid phenethyl ester co-treated with the compound] results in decreased expression of CERS4 mRNA] (PMID 28223344)
- NR1H4 protein affects the reaction [[caffeic acid phenethyl ester co-treated with the compound] results in decreased expression of CERS4 mRNA] (PMID 28223344)
- [perfluorooctane sulfonic acid co-treated with the compound co-treated with Dietary Carbohydrates] results in increased expression of CES1 protein (PMID 32991729)
- [the compound co-treated with perfluoro-n-nonanoic acid] results in decreased expression of CES1B mRNA (PMID 33483757)
- [the compound co-treated with Dietary Sucrose] results in decreased expression of CES1C protein (PMID 39910959)
- 3,4,3',4'-tetrachlorobiphenyl inhibits the reaction [the compound results in increased expression of CES1F mRNA] (PMID 19467301)
- [the compound co-treated with perfluorooctane sulfonic acid] results in increased expression of CES1G mRNA (PMID 32979393)
- [the compound co-treated with Choline deficiency] results in decreased expression of CES2A mRNA (PMID 29246445)
- [the compound co-treated with Dietary Sucrose] results in decreased expression of CES2A mRNA (PMID 28433925)
- PANX1 gene mutant form inhibits the reaction [[the compound co-treated with Choline deficiency] results in decreased expression of CES2A mRNA] (PMID 29246445)
- [perfluorooctane sulfonic acid co-treated with the compound co-treated with Dietary Carbohydrates] results in increased expression of CES2A protein (PMID 32991729)
- [the compound co-treated with Dietary Sucrose] results in decreased expression of CES2C mRNA (PMID 28433925)
- [the compound co-treated with perfluoro-n-nonanoic acid] results in increased expression of CES2C mRNA (PMID 33483757)
- [the compound co-treated with perfluorooctane sulfonic acid] results in increased expression of CES2C mRNA (PMID 32979393, 33483757)
- [the compound co-treated with perfluorooctane sulfonic acid] results in increased expression of CES2C protein (PMID 32979393)
- [Streptozocin co-treated with the compound co-treated with Diethylhexyl Phthalate] results in increased expression of CES2D-PS mRNA (PMID 33484791)
- 3,4,3',4'-tetrachlorobiphenyl inhibits the reaction [the compound results in increased expression of CES3 mRNA] (PMID 19467301)
- [Streptozocin co-treated with the compound co-treated with Diethylhexyl Phthalate] results in increased expression of CES4A mRNA (PMID 33484791)
- Diethylhexyl Phthalate inhibits the reaction [[Streptozocin co-treated with the compound] results in increased expression of CFAP45 mRNA] (PMID 33484791)
- [Streptozocin co-treated with the compound] results in increased expression of CFAP45 mRNA (PMID 33484791)
- Diethylhexyl Phthalate inhibits the reaction [[Streptozocin co-treated with the compound] results in decreased expression of CFAP69 mRNA] (PMID 33484791)
- [Streptozocin co-treated with the compound] results in decreased expression of CFAP69 mRNA (PMID 33484791)
- [the compound co-treated with Dietary Sugars] results in decreased expression of CFD mRNA (PMID 28611668)
- [INT 131 co-treated with the compound co-treated with Dietary Sugars] results in increased expression of CFD mRNA (PMID 28611668)
- INT 131 promotes the reaction [[the compound co-treated with Dietary Sugars] results in decreased expression of CFD mRNA] (PMID 28611668)
- NEIL1 affects the reaction [the compound results in increased expression of CFD mRNA] (PMID 21285402)
- [Rosiglitazone co-treated with the compound co-treated with Dietary Sugars] results in increased expression of CFD mRNA (PMID 28611668)
- Rosiglitazone promotes the reaction [[the compound co-treated with Dietary Sugars] results in decreased expression of CFD mRNA] (PMID 28611668)
- [the compound co-treated with Dietary Sucrose] results in decreased expression of CFDP1 protein (PMID 39910959)
- 3,4,3',4'-tetrachlorobiphenyl inhibits the reaction [the compound results in increased expression of CFHR1 mRNA] (PMID 19467301)
- [the compound co-treated with Dietary Sucrose] results in decreased expression of CFI protein (PMID 39910959)
- [LEPR gene mutant form results in increased susceptibility to the compound] which results in increased expression of CGAS mRNA (PMID 35235096)
- [LEPR gene mutant form results in increased susceptibility to the compound] which results in increased expression of CGAS protein (PMID 35235096)
- Ethanol promotes the reaction [the compound results in decreased expression of CHAT mRNA] (PMID 35863473)
- 3,4,3',4'-tetrachlorobiphenyl inhibits the reaction [the compound results in increased expression of CHCHD10 mRNA] (PMID 19467301)
- Rimonabant inhibits the reaction [the compound results in increased expression of CHD9 mRNA] (PMID 19030233)
- [Streptozocin co-treated with the compound co-treated with Diethylhexyl Phthalate] results in increased expression of CHGA mRNA (PMID 33484791)
- Quercetin inhibits the reaction [the compound results in decreased expression of CHIL3 mRNA] (PMID 24465016)
- [Streptozocin co-treated with the compound co-treated with Diethylhexyl Phthalate] results in decreased expression of CHIL3 mRNA (PMID 33484791)
- [the compound co-treated with bisphenol AF] results in increased expression of CHKA mRNA (PMID 36632902)
- [the compound co-treated with bisphenol A] results in increased expression of CHKA mRNA (PMID 36632902)
- [the compound co-treated with bisphenol F] results in increased expression of CHKA mRNA (PMID 36632902)
- [Quercetin co-treated with the compound] affects the expression of CHKA mRNA (PMID 23359794)
- [Streptozocin co-treated with the compound] results in increased expression of CHKA mRNA (PMID 29127188)
- 3,4,3',4'-tetrachlorobiphenyl inhibits the reaction [the compound results in increased expression of CHN2 mRNA] (PMID 19467301)
- Diethylhexyl Phthalate inhibits the reaction [[Streptozocin co-treated with the compound] results in decreased expression of CHRNA4 mRNA] (PMID 33484791)
- [Streptozocin co-treated with the compound] results in decreased expression of CHRNA4 mRNA (PMID 33484791)
- [Streptozocin co-treated with the compound co-treated with Diethylhexyl Phthalate] results in decreased expression of CHST8 mRNA (PMID 33484791)
- [the compound co-treated with Dietary Sucrose] results in increased expression of CIART mRNA (PMID 28433925)
- [the compound co-treated with Quercetin] affects the expression of CIB3 mRNA (PMID 25047408)
- [2,4-Dinitrophenol co-treated with the compound] affects the expression of CIDEA mRNA (PMID 24872412)
- [the compound co-treated with Dietary Sugars] results in decreased expression of CIDEA mRNA (PMID 28611668)
- [the compound co-treated with perfluoro-n-nonanoic acid] results in increased expression of CIDEA mRNA (PMID 33483757)
- [the compound co-treated with perfluorooctane sulfonic acid] results in increased expression of CIDEA mRNA (PMID 32979393)
- Harmine affects the reaction [the compound affects the expression of CIDEA mRNA] (PMID 27805061)
- [imidacloprid co-treated with the compound] results in increased expression of CIDEA mRNA (PMID 33487623)
- [INT 131 co-treated with the compound co-treated with Dietary Sugars] results in increased expression of CIDEA mRNA (PMID 28611668)
- INT 131 inhibits the reaction [[the compound co-treated with Dietary Sugars] results in decreased expression of CIDEA mRNA] (PMID 28611668)
- [perfluorooctane sulfonic acid co-treated with the compound co-treated with Dietary Carbohydrates] results in increased expression of CIDEA mRNA (PMID 32991729)
- Resveratrol inhibits the reaction [the compound affects the expression of CIDEA mRNA] (PMID 17086191)
- Rosiglitazone affects the reaction [[the compound co-treated with Dietary Sugars] results in decreased expression of CIDEA mRNA] (PMID 28611668)
- [Rosiglitazone co-treated with the compound co-treated with Dietary Sugars] results in increased expression of CIDEA mRNA (PMID 28611668)
- [Streptozocin co-treated with the compound] results in increased expression of CIDEA mRNA (PMID 29127188)
- [the compound co-treated with Choline deficiency] results in increased expression of CIDEC mRNA (PMID 29246445)
- [the compound co-treated with Dietary Sucrose] promotes the reaction [[bisphenol A co-treated with Diethylhexyl Phthalate co-treated with Tetrachlorodibenzodioxin co-treated with 2,4,5,2',4',5'-hexachlorobiphenyl] results in increased expression of CIDEC mRNA] (PMID 30722647)
- [the compound co-treated with perfluoro-n-nonanoic acid] results in increased expression of CIDEC mRNA (PMID 33483757)
- [Dietary Sucrose co-treated with the compound] results in increased expression of CIDEC mRNA (PMID 30722647)
- [hexabromocyclododecane co-treated with the compound] results in increased expression of CIDEC mRNA (PMID 24398136)
- PANX1 gene mutant form inhibits the reaction [[the compound co-treated with Choline deficiency] results in increased expression of CIDEC mRNA] (PMID 29246445)
- [Rosiglitazone co-treated with the compound co-treated with Dietary Sugars] results in increased expression of CIDEC mRNA (PMID 28611668)
- [the compound co-treated with Dietary Sucrose] results in increased expression of CKB protein (PMID 39910959)
- 3-(indol-3-yl)propionic acid inhibits the reaction [the compound results in decreased expression of CLDN1 mRNA] (PMID 35509122)
- the compound promotes the reaction [[Gasoline co-treated with Vehicle Emissions] results in decreased expression of CLDN5 protein] (PMID 31132127)
- [Methionine deficiency co-treated with Choline deficiency co-treated with the compound] promotes the reaction [cyanoginosin LR results in decreased expression of CLDN5 protein] (PMID 34416350)
- NLRP3 protein affects the reaction [[Methionine deficiency co-treated with Choline deficiency co-treated with the compound] promotes the reaction [cyanoginosin LR results in decreased expression of CLDN5 protein]] (PMID 34416350)
- 3,4,3',4'-tetrachlorobiphenyl inhibits the reaction [the compound results in increased expression of CLEC2H mRNA] (PMID 19467301)
- Diethylhexyl Phthalate inhibits the reaction [[Streptozocin co-treated with the compound] results in increased expression of CLEC4D mRNA] (PMID 33484791)
- [Streptozocin co-treated with the compound] results in increased expression of CLEC4D mRNA (PMID 33484791)
- [the compound co-treated with Choline deficiency] results in increased expression of CLEC7A mRNA (PMID 29246445)
- PANX1 gene mutant form inhibits the reaction [[the compound co-treated with Choline deficiency] results in increased expression of CLEC7A mRNA] (PMID 29246445)
- Rimonabant inhibits the reaction [the compound results in increased expression of CLIC4 mRNA] (PMID 19030233)
- 3,4,3',4'-tetrachlorobiphenyl inhibits the reaction [the compound results in increased expression of CLIP1 mRNA] (PMID 19467301)
- 3,4,3',4'-tetrachlorobiphenyl inhibits the reaction [the compound results in increased expression of CLMN mRNA] (PMID 19467301)
- 3,4,3',4'-tetrachlorobiphenyl inhibits the reaction [the compound results in increased expression of CLN8 mRNA] (PMID 19467301)
- [the compound co-treated with Dietary Sucrose] results in decreased expression of CLOCK mRNA (PMID 28433925)
- Rimonabant inhibits the reaction [the compound results in increased expression of CLTC mRNA] (PMID 19030233)
- 3,4,3',4'-tetrachlorobiphenyl inhibits the reaction [the compound results in increased expression of CLU mRNA] (PMID 19467301)
- [the compound co-treated with Cholesterol, Dietary] results in decreased expression of CMKLR1 protein (PMID 34601004)
- [the compound co-treated with Cholesterol, Dietary] results in increased expression of CMKLR1 mRNA (PMID 34601004)
- Silver Compounds inhibits the reaction [[the compound co-treated with Cholesterol, Dietary] results in increased expression of CMKLR1 mRNA] (PMID 34601004)
- [the compound co-treated with Dietary Sucrose] results in increased expression of CMPK1 protein (PMID 39910959)
- [the compound co-treated with Dietary Sucrose co-treated with 9,10-Dimethyl-1,2-benzanthracene] results in decreased expression of CNDP2 protein (PMID 39910959)
- 3,4,3',4'-tetrachlorobiphenyl inhibits the reaction [the compound results in increased expression of CNMD mRNA] (PMID 19467301)
- [the compound co-treated with Dietary Sucrose co-treated with 9,10-Dimethyl-1,2-benzanthracene] results in decreased expression of CNN1 protein (PMID 39910959)
- 3,4,3',4'-tetrachlorobiphenyl inhibits the reaction [the compound results in increased expression of CNN3 mRNA] (PMID 19467301)
- Rimonabant inhibits the reaction [the compound results in increased expression of CNOT1 mRNA] (PMID 19030233)
- [Streptozocin co-treated with the compound co-treated with Diethylhexyl Phthalate] results in increased expression of CNPY1 mRNA (PMID 33484791)
- [the compound co-treated with Dietary Sucrose] results in decreased expression of CNPY2 protein (PMID 39910959)
- AM 251 inhibits the reaction [the compound results in increased expression of CNR1 protein] (PMID 26847930)
- CNR1 protein affects the reaction [the compound results in increased expression of ESRRG mRNA] (PMID 30019168)
- CNR1 protein affects the reaction [the compound results in increased expression of ESRRG protein] (PMID 30019168)
- CNR1 protein affects the reaction [the compound results in increased expression of FGA mRNA] (PMID 30019168)
- CNR1 protein affects the reaction [the compound results in increased expression of FGB mRNA] (PMID 30019168)
- CNR1 protein affects the reaction [the compound results in increased expression of FGG mRNA] (PMID 30019168)
- MRI-1867 inhibits the reaction [the compound results in increased expression of CNR1 mRNA] (PMID 31454063)
- 3,4,3',4'-tetrachlorobiphenyl inhibits the reaction [the compound results in increased expression of COBLL1 mRNA] (PMID 19467301)
- acanthoic acid inhibits the reaction [the compound results in increased expression of COL1A1 mRNA] (PMID 31421115)
- alisol B inhibits the reaction [[the compound co-treated with Carbon Tetrachloride] results in increased expression of COL1A1 protein] (PMID 35745142)
- argatroban inhibits the reaction [the compound results in increased expression of COL1A1 mRNA] (PMID 22841818)
- bisphenol A promotes the reaction [the compound results in increased expression of COL1A1 mRNA] (PMID 33265944)
- [[Cadmium Chloride results in increased abundance of Cadmium] which co-treated with the compound] results in increased expression of COL1A1 mRNA (PMID 30912652)
- [[Cadmium Chloride results in increased abundance of Cadmium] which co-treated with the compound] results in increased expression of COL1A1 protein (PMID 30912652)
- [Cadmium co-treated with the compound] results in increased expression of COL1A1 protein (PMID 34875320)
- Cadmium promotes the reaction [the compound results in increased expression of COL1A1 protein] (PMID 34875320)
- [the compound co-treated with Carbon Tetrachloride] results in increased expression of COL1A1 protein (PMID 35745142)
- [the compound co-treated with Cholesterol, Dietary co-treated with Dietary Sucrose co-treated with Fructose co-treated with Ethanol] results in decreased expression of COL1A1 protein (PMID 37271273)
- [the compound co-treated with Cholesterol, Dietary co-treated with Dietary Sucrose co-treated with Fructose co-treated with Ethanol] results in increased expression of COL1A1 mRNA (PMID 37271273)
- [the compound co-treated with Cholesterol, Dietary co-treated with Dietary Sucrose co-treated with Fructose] results in increased expression of COL1A1 mRNA (PMID 37271273)
- [the compound co-treated with Dietary Sucrose] results in decreased expression of COL1A1 protein (PMID 39910959)
- [the compound co-treated with Dietary Sucrose] results in increased expression of COL1A1 mRNA (PMID 31273855)
- [the compound co-treated with Streptozocin] results in increased expression of COL1A1 mRNA (PMID 29988851)
- [Dietary Sucrose co-treated with the compound] results in increased expression of COL1A1 mRNA (PMID 39084266)
- FGF15 gene mutant form inhibits the reaction [the compound results in increased expression of COL1A1 mRNA] (PMID 28673684)
- Glucagon analog inhibits the reaction [[the compound co-treated with Streptozocin] results in increased expression of COL1A1 mRNA] (PMID 29988851)
- [GPX4 gene mutant form results in increased susceptibility to [the compound co-treated with Dietary Sucrose]] which results in increased expression of COL1A1 mRNA (PMID 26042203)
- [LEPR gene mutant form results in increased susceptibility to the compound] which results in increased expression of COL1A1 protein (PMID 35235096)
- [Methionine deficiency co-treated with Choline deficiency co-treated with the compound] results in increased expression of COL1A1 mRNA (PMID 31678261)
- MRI-1867 inhibits the reaction [the compound results in increased expression of COL1A1 mRNA] (PMID 31454063)
- N-(oxo-5,6-dihydrophenanthridin-2-yl)-N,N-dimethylacetamide hydrochloride inhibits the reaction [[the compound co-treated with Dietary Sucrose] results in increased expression of COL1A1 mRNA] (PMID 31273855)
- perfluorooctanoic acid promotes the reaction [the compound results in increased expression of COL1A1 mRNA] (PMID 30711707)
- puerarin inhibits the reaction [[the compound co-treated with Dietary Sucrose] results in increased expression of COL1A1 mRNA] (PMID 31273855)
- Smoke affects the reaction [[Methionine deficiency co-treated with Choline deficiency co-treated with the compound] results in increased expression of COL1A1 mRNA] (PMID 31678261)
- [[Cadmium Chloride results in increased abundance of Cadmium] which co-treated with the compound] results in increased expression of COL1A2 mRNA (PMID 30912652)
- [the compound co-treated with Dietary Sucrose] results in decreased expression of COL1A2 protein (PMID 39910959)
- the compound promotes the reaction [arsenite results in increased expression of COL1A2 mRNA] (PMID 18296743)
- [Dietary Sucrose co-treated with the compound] results in increased expression of COL1A2 mRNA (PMID 39084266)
- MRTFA protein affects the reaction [the compound results in increased expression of COL1A2 mRNA] (PMID 33779332)
- RALBP1 protein affects the reaction [the compound results in increased expression of COL1A2 mRNA] (PMID 23821548)
- [the compound co-treated with Dietary Sucrose] results in decreased expression of COL2A1 protein (PMID 39910959)
- bisphenol A promotes the reaction [the compound results in increased expression of COL3A1 mRNA] (PMID 33265944)
- [[Cadmium Chloride results in increased abundance of Cadmium] which co-treated with the compound] results in increased expression of COL3A1 mRNA (PMID 30912652)
- the compound promotes the reaction [arsenic acid results in increased expression of COL3A1 mRNA] (PMID 18296743)
- the compound promotes the reaction [arsenite results in increased expression of COL3A1 mRNA] (PMID 18296743)
- alisol B inhibits the reaction [[the compound co-treated with Carbon Tetrachloride] results in increased expression of COL4A1 protein] (PMID 35745142)
- [the compound co-treated with Carbon Tetrachloride] results in increased expression of COL4A1 protein (PMID 35745142)
- [Methionine deficiency co-treated with Choline deficiency co-treated with the compound] results in increased expression of COL4A1 mRNA (PMID 31678261)
- RALBP1 protein affects the reaction [the compound results in increased expression of COL4A1 mRNA] (PMID 23821548)
- Smoke affects the reaction [[Methionine deficiency co-treated with Choline deficiency co-treated with the compound] results in increased expression of COL4A1 mRNA] (PMID 31678261)
- [the compound co-treated with Dietary Sucrose] results in decreased expression of COL5A1 protein (PMID 39910959)
- alisol B inhibits the reaction [[the compound co-treated with Carbon Tetrachloride] results in increased expression of COL5A2 protein] (PMID 35745142)
- [the compound co-treated with Carbon Tetrachloride] results in increased expression of COL5A2 protein (PMID 35745142)
- [Dietary Sucrose co-treated with the compound] results in increased expression of COL6A3 mRNA (PMID 39084266)
- [Streptozocin co-treated with the compound co-treated with Diethylhexyl Phthalate] results in increased expression of COL7A1 mRNA (PMID 33484791)
- [Tetrachlorodibenzodioxin co-treated with the compound] results in decreased expression of COMT mRNA (PMID 20435547)
- Rimonabant inhibits the reaction [the compound results in increased expression of COPG2 mRNA] (PMID 19030233)
- 3,4,3',4'-tetrachlorobiphenyl inhibits the reaction [the compound results in increased expression of COQ10B mRNA] (PMID 19467301)
- [Quercetin co-treated with the compound] affects the expression of COQ10B mRNA (PMID 23359794)
- [the compound co-treated with Dietary Sucrose] results in increased expression of CORO1C protein (PMID 39910959)
- 4-(4-fluorophenyl)sulfonyl-5-methylthio-2-phenyloxazole analog inhibits the reaction [the compound results in decreased expression of COX1 mRNA] (PMID 29650965)
- NEIL1 affects the reaction [the compound results in decreased expression of COX1 protein] (PMID 21285402)
- [the compound co-treated with Dietary Sugars] results in decreased expression of COX2 mRNA (PMID 28611668)
- INT 131 inhibits the reaction [[the compound co-treated with Dietary Sugars] results in decreased expression of COX2 mRNA] (PMID 28611668)
- Rosiglitazone inhibits the reaction [[the compound co-treated with Dietary Sugars] results in decreased expression of COX2 mRNA] (PMID 28611668)
- 4-(4-fluorophenyl)sulfonyl-5-methylthio-2-phenyloxazole analog inhibits the reaction [the compound results in decreased expression of COX4I1 mRNA] (PMID 29650965)
- [Streptozocin co-treated with the compound] results in decreased expression of COX5B mRNA (PMID 37337224)
- tianhuang inhibits the reaction [[Streptozocin co-treated with the compound] results in decreased expression of COX5B mRNA] (PMID 37337224)
- [INT 131 co-treated with the compound co-treated with Dietary Sugars] results in increased expression of COX7A1 mRNA (PMID 28611668)
- [Rosiglitazone co-treated with the compound co-treated with Dietary Sugars] results in increased expression of COX7A1 mRNA (PMID 28611668)
- [2,4-Dinitrophenol co-treated with the compound] affects the expression of COX8B mRNA (PMID 24872412)
- [INT 131 co-treated with the compound co-treated with Dietary Sugars] results in increased expression of COX8B mRNA (PMID 28611668)
- [Rosiglitazone co-treated with the compound co-treated with Dietary Sugars] results in increased expression of COX8B mRNA (PMID 28611668)
- [2,4,5,2',4',5'-hexachlorobiphenyl co-treated with the compound] results in decreased expression of CPT1A mRNA (PMID 23618531)
- 3,4,3',4'-tetrachlorobiphenyl inhibits the reaction [the compound results in increased expression of CPT1A mRNA] (PMID 19467301)
- 7,14-dihydroxydocosa-4,8,10,12,16,19-hexaenoic acid inhibits the reaction [the compound results in decreased expression of CPT1A mRNA] (PMID 29414781)
- [alisol B co-treated with the compound co-treated with Carbon Tetrachloride] results in decreased expression of CPT1A mRNA (PMID 35745142)
- AM 251 inhibits the reaction [the compound results in decreased expression of CPT1A mRNA] (PMID 26847930)
- [bisphenol A co-treated with Tetrachlorodibenzodioxin co-treated with 2,4,5,2',4',5'-hexachlorobiphenyl co-treated with Diethylhexyl Phthalate] affects the reaction [[the compound co-treated with Sucrose] affects the expression of CPT1A mRNA] (PMID 25909471)
- [[CYP3A11 protein co-treated with CYP3A16 protein co-treated with CYP3A25 protein co-treated with CYP3A41A protein co-treated with CYP3A44 protein co-treated with CYP3A57 protein co-treated with CYP3A59 protein] affects the susceptibility to the compound] which affects the expression of CPT1A mRNA (PMID 29738703)
- [the compound co-treated with aroclor 1260] results in increased expression of CPT1A mRNA (PMID 24998970)
- [the compound co-treated with Diethylhexyl Phthalate] results in increased expression of CPT1A mRNA (PMID 38199361)
- [the compound co-treated with ganoderic acid A] affects the expression of CPT1A mRNA (PMID 29852127)

Compound: Dietary Fats (MeSH D004041)
